Possible Homo sapiens genes, matched automatically to the figure's text: ENG, DLL4, ID1, TMEM100
Possible Mus musculus genes, matched automatically to the figure's text: Eng, ras, Smad4, Dll4, Tmem100

Caption: Therapeutic approaches targeting tumor angiogenesis. VEGF and PDGF stimulate proliferation and migration of endothelial cells, and sprouting of tubular structures through their cognate receptors (activation phase). These receptors activate multiple signaling pathways, including Ras-ERK and downstream Notch and DLL. BMP 9/10 promote the stabilization of vessels, with reconstitution of a basement membrane and the recruitment of pericytes, developing functional vascular beds (maturation phase). BMP 9/10 bind BMPR II (a type II TGF-β receptor) which phosphorylates ALK-1 and promotes the formation of a receptor complex together with endoglin, a coreceptor. This complex leads to phosphorylation and activation of SMADs 1/5/8, which bind to SMAD 4 and translocate to the nucleus leading to expression of various genes such as ID-1 and TMEM100. The figure mainly illustrates receptors and pathways affected by drugs discussed herein. Sorafenib interferes with signaling of different receptors and with the Ras/ERK pathway. Dalantercept is a ‘ligand trap’ preventing binding of BMP9/10 to the ALK-1 receptor. PF-03446962 blocks ALK-1 activation. TRC105 interferes with endoglin. ALK-1: Activin like kinase-1; BMPR II: type II TGF β receptor; BMP: bone morphogenetic protein; ID-1: DNA-binding protein inhibitor, TMEMT100: transmembrane protein 100; ENG: endoglin; EC endothelial cell; VEGF-R: vascular endothelial growth factor receptor; PDGF: platelet derived growth factor
Paper: Angiogenesis inhibitors for advanced hepatocellular carcinoma: in search for the right partner. Claudia Campani, et al. Ann Transl Med. 2020 Nov;8(22):1532. PMC7729316, F1
Pathway figure: Therapeutic approaches targeting tumor angiogenesis
